SBK3 (Homo sapiens): relations recorded in Comparative Toxicogenomics Database

SBK3 is affected by N(alpha)-methyl-L-tryptophan [PMID 31054353]; S-(1,2-dichlorovinyl)-L-cysteine [PMID 35811015]; aristolochic acid A [PMID 33212167]; coumarin [PMID 35688186]; ethylparaben [PMID 37690743]; lipopolysaccharide [PMID 35811015]; testosterone [PMID 33359661]; tris(2-butoxyethyl) phosphate [PMID 29024780].